Protein complexes predicted from mass spectrometry experiments, hu.MAP 3.0, confidence level 2 of 6 (1 is the highest)
Organism: Homo sapiens

Complex 07229.1: PRKCG, PRKCA, GCLM, CCR3
Complex 07230.1: SPIN4, SPIN3, YRDC, SPIN2B, SPINDOC, CGGBP1, SPIN1
Complex 07231.1: CA6, CRYGN
Complex 07232.1: URGCP, HECTD1
Complex 07233.1: METTL3, RBM15B
Complex 07234.1: HLA-DQA2, HLA-DQA1, HLA-DPB1, TYW1B, TMEM219, DOP1B
Complex 07235.1: CLU, MAN1A1, LMAN1
Complex 07236.1: XYLT2, B3GAT2, ADAM21
Complex 07237.1: RBM6, KHDRBS1
Complex 07238.1: ITGAD, GPNMB, HIGD2A, RCE1
Complex 07239.1: GNAT3, RAB5C, RAB5B
Complex 07240.1: GOLIM4, ERLIN1, ABCD1, C6orf120, PIP4P1, MMGT1, TMUB1, FAM8A1, VDAC3
Complex 07241.1: TNFRSF1B, GEN1, CAMSAP1, SECISBP2, ENKD1, ZFP64
Complex 07242.1: HSD17B1, IL5RA, SEMA3B, OLFML2A, RTN4RL2, KLK6
Complex 07243.1: RGS12, GADD45A, RAD23A, ARL4C, TSEN54, FBXO33
Complex 07244.1: YAP1, MAGI1, PRRG4
Complex 07245.1: TIMM17B, UQCRC2, ATP5F1A, SLC1A5
Complex 07246.1: DGKA, GRB7, RINL, EEF1AKMT3, ZC3H7B, WNK2
Complex 07247.1: CLASP2, MTCL2, MARK2, CLASP1, RNF41, MTCL1
Complex 07248.1: SAP18, LUC7L3, SNRNP70, U2AF2, NKTR, PRP4K, RNPS1, RSBN1L, SNIP1, NFKBIL1, GPATCH8, ACIN1
Complex 07249.1: NMB, INSL3, RNF123, UBAC1
Complex 07250.1: ARSG, B3GAT2
Complex 07251.1: PDIA3, MROH1, GML
Complex 07252.1: GUK1, TRMT5, FAHD1, ABHD11
Complex 07253.1: GPNMB, MOGAT3
Complex 07254.1: CLCN7, TAP1, SLC35F6, YIPF5
Complex 07255.1: GGCT, SERPINB5, EVPL, TREX2, FCGBP
Complex 07256.1: TRIM28, ZNF124, ZNF674, ZNF766, KRABD4, KRABD5
Complex 07257.1: HEPACAM2, CYB5R1
Complex 07258.1: NME4, CD79A, CBS, SLC10A7, NKIRAS1, PEX16
Complex 07259.1: TRMT11, TRMT112
Complex 07260.1: SPIN3, SPINDOC, SPIN1
Complex 07261.1: TRIM28, ZNF124, ZNF674, KRABD4, KRABD5, ZNF670
Complex 07262.1: ATP2A2, EMD, ALG8
Complex 07263.1: SETDB1, ATF7IP2, ATF7IP
Complex 07264.1: RBM3, SAFB
Complex 07265.1: IGLL5, CP, HP, SERPINA1, SERPINA3, A2M, KNG1, APOA1, APOA2, ORM1, AHSG, ALB, TF, HPX, A1BG, APOA4, P0C0L4, ORM2, ITIH2, GDPD1
Complex 07266.1: IPCEF1, CYTH4
Complex 07267.1: SRSF10, SNRNP70, TRA2B, NCBP1, SRSF9, TRA2A, RNPS1, SRSF7, ZC3H18, SRRT, PNN, BCLAF1, MKRN1, SRRM2, THRAP3, CCDC9
Complex 07268.1: MAGEA10, NCOA2, FOXJ2
